R(+)-3,4-dihydroxyphenyllactate (cpd24677) in ModelSEED biochemistry

formula C9H9O5, charge -1, mass 198.0; SMILES O=C([O-])[C@H](O)Cc1ccc(O)c(O)c1; InChIKey PAFLSMZLRSPALU-MRVPVSSYSA-M

Synonyms: (2R)-3-(3,4-dihydroxyphenyl)-2-hydroxypropanoate; (2R)-3-(3,4-dihydroxyphenyl)lactate; (R)-3-(3,4-dihydroxyphenyl)lactate; R(+)-(3,4-dihydroxyphenyl)lactic acid; R(+)-3,4-dihydroxyphenyllactic acid

MetaCyc CPD-6982; ChEBI 71492

Formed in:
- NADPH + H+ + 3-(3,4-Dihydroxyphenyl)pyruvate <=> NADP + R(+)-3,4-dihydroxyphenyllactate (rxn24341, EC 1.1.1.237)
Consumed in:
- Caffeoyl-CoA + R(+)-3,4-dihydroxyphenyllactate <=> CoA + Rosmarinate (rxn24342, EC 2.3.1.140)
- R(+)-3,4-dihydroxyphenyllactate + NAD-P-OR-NOP <=> H+ + 3-(3,4-Dihydroxyphenyl)pyruvate + NADH-P-OR-NOP (rxn48483)
- NAD + R(+)-3,4-dihydroxyphenyllactate <=> NADH + H+ + 3-(3,4-Dihydroxyphenyl)pyruvate (rxn54283)